Transport, Inner Membrane in Corynebacterium glutamicum ATCC 13032
Subsystem of iCW773R, a genome-scale metabolic model of Corynebacterium glutamicum ATCC 13032. It holds 155 reactions and 70 genes.
The model file names no subsystems; reactions are grouped by the subsystem or pathway that their identifiers have in BiGG, VMH, KEGG or MetaCyc, so a group may be only a fragment of its pathway.

- 4-Aminobutanoate [extracellular space] + H+ [extracellular space] => 4-Aminobutanoate [cytosol] + H+ [cytosol]. 4-aminobutyrate transport in via proton symport, encoded by CGL_RS05125.
- Acetaldehyde [extracellular space] <=> Acetaldehyde [cytosol]. acetaldehyde reversible transport, no gene assigned.
- N-Acetyl-D-glucosamine [extracellular space] + Phosphoenolpyruvate [cytosol] => N-Acetyl-D-glucosamine 6-phosphate [cytosol] + Pyruvate [cytosol]. N-Acetyl-D-glucosamine transport via PEP:Pyr PTS (EC 2.7.1.69), encoded by CGL_RS15125.
- H+ [extracellular space] + Pyruvate [extracellular space] <=> H+ [cytosol] + Pyruvate [cytosol]. pyruvate reversible transport via proton symport, no gene assigned.
- N-Acetyl-D-mannosamine [extracellular space] + Phosphoenolpyruvate [cytosol] => N-Acetyl-D-mannosamine 6-phosphate [cytosol] + Pyruvate [cytosol]. N-acetyl-D-mannosamine transport via PTS (EC 2.7.3.9), encoded by Cgl1933 or CGL_RS09640.
- N-Acetylmuramate [extracellular space] + Phosphoenolpyruvate [cytosol] => N-acetylmuramate 6-phosphate [cytosol] + Pyruvate [cytosol]. N-acetylmuramate transport via PEP:Pyr PTS (EC 2.7.3.9), encoded by Cgl1933 or CGL_RS09640.
- Acetate [extracellular space] + H+ [extracellular space] <=> Acetate [cytosol] + H+ [cytosol]. acetate reversible transport via proton symport, encoded by CGL_RS04190.
- Adenine [extracellular space] + H+ [extracellular space] <=> Adenine [cytosol] + H+ [cytosol]. adenine transport via proton symport (reversible), no gene assigned.
- 2-Oxoglutarate [extracellular space] + H+ [extracellular space] <=> 2-Oxoglutarate [cytosol] + H+ [cytosol]. 2-oxoglutarate reversible transport via symport, no gene assigned.
- L-Alanine [extracellular space] + ATP [cytosol] + H2O [cytosol] => ADP [cytosol] + L-Alanine [cytosol] + H+ [cytosol] + Phosphate [cytosol]. L-alanine transport via ABC system, encoded by CGL_RS02080.
- D-Alanyl-D-alanine [extracellular space] + ATP [cytosol] + H2O [cytosol] => ADP [cytosol] + D-Alanyl-D-alanine [cytosol] + H+ [cytosol] + Phosphate [cytosol]. D-alanyl-D-alanine (DalaDala) transport via ABC system, no gene assigned.
- Arbutin [extracellular space] + Phosphoenolpyruvate [cytosol] => Arbutin 6-phosphate [cytosol] + Pyruvate [cytosol]. arbutin transport via PEP:Pyr PTS, encoded by larC.
- L-Ascorbate [extracellular space] + Phosphoenolpyruvate [cytosol] => L-ascorbate-6-phosphate [cytosol] + Pyruvate [cytosol]. L-ascorbate transport via PEP:Pyr PTS, encoded by larC.
- L-Asparagine [extracellular space] + ATP [cytosol] + H2O [cytosol] => ADP [cytosol] + L-Asparagine [cytosol] + H+ [cytosol] + Phosphate [cytosol]. L-asparagine transport via ABC system, no gene assigned.
- L-Asparagine [extracellular space] + H+ [extracellular space] <=> L-Asparagine [cytosol] + H+ [cytosol]. L-asparagine reversible transport via proton symport, no gene assigned.
- L-Aspartate [extracellular space] + ATP [cytosol] + H2O [cytosol] => ADP [cytosol] + L-Aspartate [cytosol] + H+ [cytosol] + Phosphate [cytosol]. L-aspartate transport via ABC system (EC 3.6.3.21), no gene assigned.
- L-Aspartate [extracellular space] + H+ [extracellular space] => L-Aspartate [cytosol] + H+ [cytosol]. L-aspartate transport in via proton symport, no gene assigned.
- beta-Alanine [extracellular space] + H+ [extracellular space] => beta-Alanine [cytosol] + H+ [cytosol]. beta-alanine transport in via proton symport, no gene assigned.
- ATP [cytosol] + Cys-Gly [extracellular space] + H2O [cytosol] => ADP [cytosol] + Cys-Gly [cytosol] + H+ [cytosol] + Phosphate [cytosol]. L-Cysteinylglycine (Cys-Gly) transport via ABC system, no gene assigned.
- N,N'-diacetylchitobiose [extracellular space] + Phosphoenolpyruvate [cytosol] => diacetylchitobiose-6-phosphate [cytosol] + Pyruvate [cytosol]. chitobiose transport via PEP:Pyr PTS, encoded by Cgl1933.
- ATP [cytosol] + L-Carnitine [extracellular space] + H2O [cytosol] => ADP [cytosol] + L-Carnitine [cytosol] + H+ [cytosol] + Phosphate [cytosol]. L-carnitine transport via ABC system, no gene assigned.
- L-Carnitine [extracellular space] + H+ [extracellular space] <=> L-Carnitine [cytosol] + H+ [cytosol]. L-carnitine outward transport (H+ antiport), no gene assigned.
- ATP [cytosol] + crotonobetaine [extracellular space] + H2O [cytosol] => ADP [cytosol] + crotonobetaine [cytosol] + H+ [cytosol] + Phosphate [cytosol]. crotonobetaine transport via ABC system, no gene assigned.
- crotonobetaine [extracellular space] + H+ [extracellular space] <=> crotonobetaine [cytosol] + H+ [cytosol]. cronobetaine outward transport (H+ antiport), encoded by CGL_RS15250.
- Cytidine [extracellular space] + H+ [extracellular space] => Cytidine [cytosol] + H+ [cytosol]. cytidine transport in via proton symport, no gene assigned.
- D-Alanine [extracellular space] + H+ [extracellular space] => D-Alanine [cytosol] + H+ [cytosol]. D-alanine transport in via proton symport, encoded by cycA.
- meso-2,6-Diaminoheptanedioate [extracellular space] + ATP [cytosol] + H2O [cytosol] => meso-2,6-Diaminoheptanedioate [cytosol] + ADP [cytosol] + H+ [cytosol] + Phosphate [cytosol]. M-diaminopimelic acid ABC transport, no gene assigned.
- Dihydroxyacetone [extracellular space] <=> Dihydroxyacetone [cytosol]. Dihydroxyacetone transport via facilitated diffusion, no gene assigned.
- H+ [extracellular space] + D-Lactate [extracellular space] <=> H+ [cytosol] + D-Lactate [cytosol]. D-lactate transport via proton symport, no gene assigned.
- H+ [extracellular space] + D-Serine [extracellular space] => H+ [cytosol] + D-Serine [cytosol]. D-serine transport in via proton symport, encoded by cycA.
- Deoxyuridine [extracellular space] + H+ [extracellular space] => Deoxyuridine [cytosol] + H+ [cytosol]. deoxyuridine transport in via proton symport, no gene assigned.
- Ethanol [extracellular space] <=> Ethanol [cytosol]. ethanol reversible transport via diffusion, no gene assigned.
- D-Fructose 6-phosphate [extracellular space] + 2 Phosphate [cytosol] => D-Fructose 6-phosphate [cytosol] + 2 Phosphate [extracellular space]. Fructose-6-phosphate transport via phosphate antiport, no gene assigned.
- D-Fructose [extracellular space] + Phosphoenolpyruvate [cytosol] => D-Fructose 6-phosphate [cytosol] + Pyruvate [cytosol]. Fructose transport via PEP:Pyr PTS (f6p generating), encoded by Cgl1933.
- D-Fructuronate [extracellular space] + H+ [extracellular space] <=> D-Fructuronate [cytosol] + H+ [cytosol]. D-fructuronate transport via proton symport, reversible, encoded by CGL_RS14480.
- Fumarate [extracellular space] + 2 H+ [extracellular space] => Fumarate [cytosol] + 2 H+ [cytosol]. Fumarate transport via proton symport (2 H), encoded by CGL_RS12950.
- Fumarate [extracellular space] + 3 H+ [extracellular space] => Fumarate [cytosol] + 3 H+ [cytosol]. Fumarate transport via proton symport (3 H), no gene assigned.
- ATP [cytosol] + sn-Glycero-3-phosphocholine [extracellular space] + H2O [cytosol] => ADP [cytosol] + sn-Glycero-3-phosphocholine [cytosol] + H+ [cytosol] + Phosphate [cytosol]. sn-glycerol-3-phosphocholine transport via ABC system, encoded by Cgl1383 and CGL_RS06915 and CGL_RS06920 and CGL_RS06925.
- ATP [cytosol] + sn-Glycero-3-phosphoethanolamine [extracellular space] + H2O [cytosol] => ADP [cytosol] + sn-Glycero-3-phosphoethanolamine [cytosol] + H+ [cytosol] + Phosphate [cytosol]. sn-glycerol-3-phosphoethanolamine transport via ABC system, encoded by Cgl1383 and CGL_RS06915 and CGL_RS06920 and CGL_RS06925.
- ATP [cytosol] + Glycerophosphoglycerol [extracellular space] + H2O [cytosol] => ADP [cytosol] + Glycerophosphoglycerol [cytosol] + H+ [cytosol] + Phosphate [cytosol]. sn-glycerol-3-phosphoglycerol transport via ABC system, encoded by Cgl1383 and CGL_RS06915 and CGL_RS06920 and CGL_RS06925.
- ATP [cytosol] + sn-Glycero-3-phospho-1-inositol [extracellular space] + H2O [cytosol] => ADP [cytosol] + sn-Glycero-3-phospho-1-inositol [cytosol] + H+ [cytosol] + Phosphate [cytosol]. sn-glycerol-3-phosphoethanolamine transport via ABC system, encoded by Cgl1383 and CGL_RS06915 and CGL_RS06920 and CGL_RS06925.
- ATP [cytosol] + Glycerophosphoserine [extracellular space] + H2O [cytosol] => ADP [cytosol] + Glycerophosphoserine [cytosol] + H+ [cytosol] + Phosphate [cytosol]. sn-glycerol-3-phosphoserine transport via ABC system, encoded by Cgl1383 and CGL_RS06915 and CGL_RS06920 and CGL_RS06925.
- D-Glucose 6-phosphate [extracellular space] + 2 Phosphate [cytosol] => D-Glucose 6-phosphate [cytosol] + 2 Phosphate [extracellular space]. Glucose-6-phosphate transport via phosphate antiport, no gene assigned.
- Galactitol [extracellular space] + Phosphoenolpyruvate [cytosol] => Galactitol 1-phosphate [cytosol] + Pyruvate [cytosol]. Galactitol transport via PEP:Pyr PTS, encoded by Cgl1933.
- D-Glucosamine 6-phosphate [extracellular space] + 2 Phosphate [cytosol] => D-Glucosamine 6-phosphate [cytosol] + 2 Phosphate [extracellular space]. D-Glucosamine 6-phosphate transport via phosphate antiport, no gene assigned.
- D-Glucosamine [extracellular space] + Phosphoenolpyruvate [cytosol] => D-Glucosamine 6-phosphate [cytosol] + Pyruvate [cytosol]. D-glucosamine transport via PEP:Pyr PTS, encoded by Cgl1933.
- ATP [cytosol] + D-Glucose [extracellular space] + H2O [cytosol] => ADP [cytosol] + D-Glucose [cytosol] + H+ [cytosol] + Phosphate [cytosol]. D-glucose transport via ABC system (EC 3.6.3.17), encoded by CGL_RS00180 and CGL_RS00185 and CGL_RS00190.
- D-Gluconate [extracellular space] + H+ [extracellular space] <=> D-Gluconate [cytosol] + H+ [cytosol]. D-gluconate transport via proton symport, reversible, no gene assigned.
- D-Glucose [extracellular space] + Phosphoenolpyruvate [cytosol] => D-Glucose 6-phosphate [cytosol] + Pyruvate [cytosol]. D-glucose transport via PEP:Pyr PTS (EC 2.7.1.69), encoded by CGL_RS15125.
- D-Glucuronate [extracellular space] + H+ [extracellular space] <=> D-Glucuronate [cytosol] + H+ [cytosol]. D-glucuronate transport via proton symport, reversible, no gene assigned.
- ATP [cytosol] + L-Glutamine [extracellular space] + H2O [cytosol] => ADP [cytosol] + L-Glutamine [cytosol] + H+ [cytosol] + Phosphate [cytosol]. L-glutamine transport via ABC system (EC 3.6.3.21), no gene assigned.
- ATP [cytosol] + L-Glutamate [extracellular space] + H2O [cytosol] => ADP [cytosol] + L-Glutamate [cytosol] + H+ [cytosol] + Phosphate [cytosol]. L-glutamate transport via ABC system (EC 3.6.3.21), encoded by gluB and gluA and gluC and CGL_RS09720.
- L-Glutamate [extracellular space] + Sodium [extracellular space] => L-Glutamate [cytosol] + Sodium [cytosol]. Na+/glutamate symport, no gene assigned.
- D-Glyceraldehyde [extracellular space] <=> D-Glyceraldehyde [cytosol]. Glyceraldehyde facilitated diffusion, no gene assigned.
- ATP [cytosol] + Glycine betaine [extracellular space] + H2O [cytosol] => ADP [cytosol] + Glycine betaine [cytosol] + H+ [cytosol] + Phosphate [cytosol]. Glycine betaine transport via ABC system, encoded by betP or CGL_RS11460.
- ATP [cytosol] + Glycerol 2-phosphate [extracellular space] + H2O [cytosol] => ADP [cytosol] + Glycerol 2-phosphate [cytosol] + H+ [cytosol] + Phosphate [cytosol]. sn-Glycerol 2-phosphate transport via ABC system, encoded by Cgl1383 and CGL_RS06915 and CGL_RS06920 and CGL_RS06925.
- ATP [cytosol] + Glycerol 3-phosphate [extracellular space] + H2O [cytosol] => ADP [cytosol] + Glycerol 3-phosphate [cytosol] + H+ [cytosol] + Phosphate [cytosol]. sn-Glycerol 3-phosphate transport via ABC system (EC 3.6.3.20), encoded by Cgl1383 and CGL_RS06915 and CGL_RS06920 and CGL_RS06925.
- Glycerol 3-phosphate [extracellular space] + Phosphate [cytosol] => Glycerol 3-phosphate [cytosol] + Phosphate [extracellular space]. Glycerol-3-phosphate : phosphate antiporter, no gene assigned.
- (R)-Glycerate [extracellular space] + H+ [extracellular space] <=> (R)-Glycerate [cytosol] + H+ [cytosol]. D-glycerate transport via proton symport, reversible, no gene assigned.
- Glycerol [cytosol] <=> Glycerol [extracellular space]. glycerol transport via channel, no gene assigned.
- Guanosine [extracellular space] + H+ [extracellular space] => Guanosine [cytosol] + H+ [cytosol]. guanosine transport in via proton symport, no gene assigned.
- Guanine [extracellular space] + H+ [extracellular space] => Guanine [cytosol] + H+ [cytosol]. guanine transport in via proton symport, no gene assigned.
- Guanine [extracellular space] <=> Guanine [cytosol]. Guanine transport via diffusion, no gene assigned.
- H2O [extracellular space] <=> H2O [cytosol]. H2O transport via diffusion, no gene assigned.
- Hydrogen sulfide [cytosol] => Hydrogen sulfide [extracellular space]. h2s transport, no gene assigned.
- H2 [extracellular space] <=> H2 [cytosol]. hydrogen transport diffusion, no gene assigned.
- ATP [cytosol] + H2O [cytosol] + L-Histidine [extracellular space] => ADP [cytosol] + H+ [cytosol] + L-Histidine [cytosol] + Phosphate [cytosol]. L-histidine transport via ABC system (EC 3.6.3.21), no gene assigned.
- H+ [extracellular space] + L-Histidine [extracellular space] <=> H+ [cytosol] + L-Histidine [cytosol]. L-histidine reversible transport via proton symport, no gene assigned.
- H+ [extracellular space] + L-Homoserine [cytosol] => H+ [cytosol] + L-Homoserine [extracellular space]. L-homoserineserine efflux via proton symport, no gene assigned.
- Hypoxanthine [extracellular space] <=> Hypoxanthine [cytosol]. Hypoxanthine transport, no gene assigned.
- H+ [extracellular space] + L-Isoleucine [extracellular space] <=> H+ [cytosol] + L-Isoleucine [cytosol]. L-isoleucine reversible transport via proton symport, encoded by brnQ.
- H+ [extracellular space] + Inosine [extracellular space] => H+ [cytosol] + Inosine [cytosol]. inosine transport in via proton symport, no gene assigned.
- H+ [extracellular space] + L-Leucine [extracellular space] <=> H+ [cytosol] + L-Leucine [cytosol]. L-leucine reversible transport via proton symport, encoded by brnF or brnE or brnQ.
- H+ [extracellular space] + L-Lactate [extracellular space] <=> H+ [cytosol] + L-Lactate [cytosol]. L-lactate reversible transport via proton symport, no gene assigned.
- H+ [extracellular space] + L-Malate [cytosol] => H+ [cytosol] + L-Malate [extracellular space]. L-malate transport out via proton antiport, no gene assigned.
- ATP [cytosol] + H2O [cytosol] + Maltose [extracellular space] => ADP [cytosol] + H+ [cytosol] + Maltose [cytosol] + Phosphate [cytosol]. maltose transport via ABC system (EC 3.6.3.19), encoded by CGL_RS12190 and CGL_RS12195 and CGL_RS12205.
- Maltose [extracellular space] + Phosphoenolpyruvate [cytosol] => Maltose 6'-phosphate [cytosol] + Pyruvate [cytosol]. maltose transport via PEP:Pyr PTS, encoded by Cgl1933.
- D-Mannose 6-phosphate [extracellular space] + 2 Phosphate [cytosol] => D-Mannose 6-phosphate [cytosol] + 2 Phosphate [extracellular space]. Mannose-6-phosphate transport via phosphate antiport, no gene assigned.
- D-Mannose [extracellular space] + Phosphoenolpyruvate [cytosol] => D-Mannose 6-phosphate [cytosol] + Pyruvate [cytosol]. D-mannose transport via PEP:Pyr PTS (EC 2.7.1.69), encoded by CGL_RS06785.
- ATP [cytosol] + H2O [cytosol] + L-Methionine [extracellular space] => ADP [cytosol] + H+ [cytosol] + L-Methionine [cytosol] + Phosphate [cytosol]. L-methionine transport via ABC system, encoded by Cgl0635 and CGL_RS03185 and CGL_RS03190.
- D-Mannitol [extracellular space] + Phosphoenolpyruvate [cytosol] => D-Mannitol 1-phosphate [cytosol] + Pyruvate [cytosol]. mannitol transport via PEP:Pyr PTS (EC 2.7.1.69), encoded by CGL_RS15125.
- H+ [extracellular space] + Mn2+ [extracellular space] => H+ [cytosol] + Mn2+ [cytosol]. manganese (Mn+2) transport in via proton symport, encoded by CGL_RS07350.
- Nicotinate [extracellular space] => Nicotinate [cytosol]. Nicotinic acid uptake, no gene assigned.
- H2O [cytosol] + NMN [extracellular space] => H+ [cytosol] + Nicotinamide [cytosol] + alpha-D-Ribose 5-phosphate [cytosol]. NMN transport via NMN glycohydrolase (EC 3.2.2.14), no gene assigned.
- 2 H+ [extracellular space] + Orotate [extracellular space] => 2 H+ [cytosol] + Orotate [cytosol]. Orotate transport via proton symport (2 H), no gene assigned.
- ATP [cytosol] + H2O [cytosol] + 1,2-didodecanoyl-sn-glycerol 3-phosphate [cytosol] => ADP [cytosol] + H+ [cytosol] + 1,2-didodecanoyl-sn-glycerol 3-phosphate [extracellular space] + Phosphate [cytosol]. phosphatidate transport via ABC system (n-C12:0), encoded by (CGL_RS06085 and CGL_RS06090 and CGL_RS06095) or (phnE and phnE and phnC and phnD).
- ATP [cytosol] + H2O [cytosol] + 1,2-ditetradecanoyl-sn-glycerol 3-phosphate [cytosol] => ADP [cytosol] + H+ [cytosol] + 1,2-ditetradecanoyl-sn-glycerol 3-phosphate [extracellular space] + Phosphate [cytosol]. phosphatidate transport via ABC system (n-C14:0), encoded by (CGL_RS06085 and CGL_RS06090 and CGL_RS06095) or (phnE and phnE and phnC and phnD).
- ATP [cytosol] + H2O [cytosol] + 1,2-ditetradec-7-enoyl-sn-glycerol 3-phosphate [cytosol] => ADP [cytosol] + H+ [cytosol] + 1,2-ditetradec-7-enoyl-sn-glycerol 3-phosphate [extracellular space] + Phosphate [cytosol]. phosphatidate transport via ABC system (n-C14:1), encoded by (CGL_RS06085 and CGL_RS06090 and CGL_RS06095) or (phnE and phnE and phnC and phnD).
- ATP [cytosol] + H2O [cytosol] + 1,2-dihexadecanoyl-sn-glycerol 3-phosphate [cytosol] => ADP [cytosol] + H+ [cytosol] + 1,2-dihexadecanoyl-sn-glycerol 3-phosphate [extracellular space] + Phosphate [cytosol]. phosphatidate transport via ABC system (n-C16:0), encoded by (CGL_RS06085 and CGL_RS06090 and CGL_RS06095) or (phnE and phnE and phnC and phnD).
- ATP [cytosol] + H2O [cytosol] + 1,2-dihexadec-9-enoyl-sn-glycerol 3-phosphate [cytosol] => ADP [cytosol] + H+ [cytosol] + 1,2-dihexadec-9-enoyl-sn-glycerol 3-phosphate [extracellular space] + Phosphate [cytosol]. phosphatidate transport via ABC system (n-C16:1), encoded by (CGL_RS06085 and CGL_RS06090 and CGL_RS06095) or (phnE and phnE and phnC and phnD).
- ATP [cytosol] + H2O [cytosol] + 1,2-dioctadecanoyl-sn-glycerol 3-phosphate [cytosol] => ADP [cytosol] + H+ [cytosol] + 1,2-dioctadecanoyl-sn-glycerol 3-phosphate [extracellular space] + Phosphate [cytosol]. phosphatidate transport via ABC system (n-C18:0), encoded by (CGL_RS06085 and CGL_RS06090 and CGL_RS06095) or (phnE and phnE and phnC and phnD).
- ATP [cytosol] + H2O [cytosol] + 1,2-dioctadec-11-enoyl-sn-glycerol 3-phosphate [cytosol] => ADP [cytosol] + H+ [cytosol] + 1,2-dioctadec-11-enoyl-sn-glycerol 3-phosphate [extracellular space] + Phosphate [cytosol]. phosphatidate transport via ABC system (n-C18:1), encoded by (CGL_RS06085 and CGL_RS06090 and CGL_RS06095) or (phnE and phnE and phnC and phnD).
- ATP [cytosol] + H2O [cytosol] + Phosphatidylglycerophosphate (didodecanoyl, n-C12:0) [cytosol] => ADP [cytosol] + H+ [cytosol] + Phosphatidylglycerophosphate (didodecanoyl, n-C12:0) [extracellular space] + Phosphate [cytosol]. phosphatidylglycerophosphate transport via ABC system (n-C12:0), encoded by (CGL_RS06085 and CGL_RS06090 and CGL_RS06095) or (phnE and phnE and phnC and phnD).
- ATP [cytosol] + H2O [cytosol] + Phosphatidylglycerophosphate (ditetradecanoyl, n-C14:0) [cytosol] => ADP [cytosol] + H+ [cytosol] + Phosphatidylglycerophosphate (ditetradecanoyl, n-C14:0) [extracellular space] + Phosphate [cytosol]. phosphatidylglycerophosphate transport via ABC system (n-C14:0), encoded by (CGL_RS06085 and CGL_RS06090 and CGL_RS06095) or (phnE and phnE and phnC and phnD).
- ATP [cytosol] + H2O [cytosol] + Phosphatidylglycerophosphate (ditetradec-7-enoyl, n-C14:1) [cytosol] => ADP [cytosol] + H+ [cytosol] + Phosphatidylglycerophosphate (ditetradec-7-enoyl, n-C14:1) [extracellular space] + Phosphate [cytosol]. phosphatidylglycerophosphate transport via ABC system (n-C14:1), encoded by (CGL_RS06085 and CGL_RS06090 and CGL_RS06095) or (phnE and phnE and phnC and phnD).
- ATP [cytosol] + H2O [cytosol] + Phosphatidylglycerophosphate (dihexadecanoyl, n-C16:0) [cytosol] => ADP [cytosol] + H+ [cytosol] + Phosphatidylglycerophosphate (dihexadecanoyl, n-C16:0) [extracellular space] + Phosphate [cytosol]. phosphatidylglycerophosphate transport via ABC system (n-C16:0), encoded by (CGL_RS06085 and CGL_RS06090 and CGL_RS06095) or (phnE and phnE and phnC and phnD).
- ATP [cytosol] + H2O [cytosol] + Phosphatidylglycerophosphate (dihexadec-9-enoyl, n-C16:1) [cytosol] => ADP [cytosol] + H+ [cytosol] + Phosphatidylglycerophosphate (dihexadec-9-enoyl, n-C16:1) [extracellular space] + Phosphate [cytosol]. phosphatidylglycerophosphate transport via ABC system (n-C16:1), encoded by (CGL_RS06085 and CGL_RS06090 and CGL_RS06095) or (phnE and phnE and phnC and phnD).
- ATP [cytosol] + H2O [cytosol] + Phosphatidylglycerophosphate (dioctadecanoyl, n-C18:0) [cytosol] => ADP [cytosol] + H+ [cytosol] + Phosphatidylglycerophosphate (dioctadecanoyl, n-C18:0) [extracellular space] + Phosphate [cytosol]. phosphatidylglycerophosphate transport via ABC system (n-C18:0), encoded by (CGL_RS06085 and CGL_RS06090 and CGL_RS06095) or (phnE and phnE and phnC and phnD).
- ATP [cytosol] + H2O [cytosol] + Phosphatidylglycerophosphate (dioctadec-11-enoyl, n-C18:1) [cytosol] => ADP [cytosol] + H+ [cytosol] + Phosphatidylglycerophosphate (dioctadec-11-enoyl, n-C18:1) [extracellular space] + Phosphate [cytosol]. phosphatidylglycerophosphate transport via ABC system (n-C18:1), encoded by (CGL_RS06085 and CGL_RS06090 and CGL_RS06095) or (phnE and phnE and phnC and phnD).
- ATP [cytosol] + H2O [cytosol] + Protoheme [cytosol] => ADP [cytosol] + H+ [cytosol] + Protoheme [extracellular space] + Phosphate [cytosol]. protoheme transport via ABC system (EC 3.6.3.41), encoded by (CGL_RS06085 and CGL_RS06090 and CGL_RS06095) or (phnE and phnE and phnC and phnD).
- H+ [extracellular space] + L-Phenylalanine [extracellular space] <=> H+ [cytosol] + L-Phenylalanine [cytosol]. L-phenylalanine reversible transport via proton symport, no gene assigned.
- Sodium [extracellular space] + (R)-Pantothenate [extracellular space] => Sodium [cytosol] + (R)-Pantothenate [cytosol]. Pantothenate sodium symporter, no gene assigned.
- ATP [cytosol] + H2O [cytosol] + L-Proline [extracellular space] => ADP [cytosol] + H+ [cytosol] + Phosphate [cytosol] + L-Proline [cytosol]. L-proline transport via ABC system, encoded by xerD.
- ATP [cytosol] + H2O [cytosol] + L-Prolinylglycine [extracellular space] => ADP [cytosol] + H+ [cytosol] + Phosphate [cytosol] + L-Prolinylglycine [cytosol]. L-Prolinylglycine (Pro-Gly) transport via ABC system, no gene assigned.
- Sodium [extracellular space] + L-Proline [extracellular space] => Sodium [cytosol] + L-Proline [cytosol]. Na+/Proline-L symporter, encoded by putP.
- H+ [extracellular space] + Putrescine [extracellular space] => H+ [cytosol] + Putrescine [cytosol]. putrescine transport in via proton symport, no gene assigned.
- Ornithine [cytosol] + Putrescine [extracellular space] <=> Ornithine [extracellular space] + Putrescine [cytosol]. putrescine/ornithine antiporter, no gene assigned.
- L-Arginine [extracellular space] + Ornithine [cytosol] <=> L-Arginine [cytosol] + Ornithine [extracellular space]. arginine/ornithine antiporter, encoded by CGL_RS04850.
- L-Arginine [cytosol] + H+ [extracellular space] => L-Arginine [extracellular space] + H+ [cytosol]. L-arginine transport out via proton antiport, no gene assigned.
- L-Arginine [extracellular space] + ATP [cytosol] + H2O [cytosol] => ADP [cytosol] + L-Arginine [cytosol] + H+ [cytosol] + Phosphate [cytosol]. L-arginine transport via ABC system (EC 3.6.3.21), no gene assigned.
- ATP [cytosol] + H2O [cytosol] + Ornithine [extracellular space] => ADP [cytosol] + H+ [cytosol] + Ornithine [cytosol] + Phosphate [cytosol]. ornithine transport via ABC system (EC 3.6.3.21), no gene assigned.
- Pyridoxal [extracellular space] => Pyridoxal [cytosol]. pyridoxal import, no gene assigned.
- ATP [cytosol] + H2O [cytosol] + D-Ribose [extracellular space] => ADP [cytosol] + H+ [cytosol] + Phosphate [cytosol] + D-Ribose [cytosol]. D-ribose transport via ABC system (EC 3.6.3.17), encoded by CGL_RS06240 and Cgl1253 and CGL_RS06250.
- Phosphoenolpyruvate [cytosol] + D-Sorbitol [extracellular space] => Pyruvate [cytosol] + D-Sorbitol 6-phosphate [cytosol]. D-sorbitol transport via PEP:Pyr PTS (EC 2.7.1.69), encoded by CGL_RS15125.
- H+ [extracellular space] + Shikimate [extracellular space] => H+ [cytosol] + Shikimate [cytosol]. shikimate transport in via proton symport, no gene assigned.
- Phosphoenolpyruvate [cytosol] + Sucrose [extracellular space] => Pyruvate [cytosol] + Sucrose 6-phosphate [cytosol]. PTS system, sucrose-specific IIA component (EC 2.7.1.69), encoded by CGL_RS15125.
- ATP [cytosol] + H2O [cytosol] + Thiamin [extracellular space] => ADP [cytosol] + H+ [cytosol] + Phosphate [cytosol] + Thiamin [cytosol]. thiamine transport via ABC system, encoded by Cgl1078 and CGL_RS05385 and CGL_RS05390.
- H+ [extracellular space] + Thymidine [extracellular space] => H+ [cytosol] + Thymidine [cytosol]. thymidine transport in via proton symport, no gene assigned.
- Phosphoenolpyruvate [cytosol] + Trehalose [extracellular space] => Pyruvate [cytosol] + alpha,alpha'-Trehalose 6-phosphate [cytosol]. trehalose transport via PEP:Pyr PTS (EC 2.7.1.69), encoded by Cgl1933 or CGL_RS14325 or CGL_RS14335.
- H+ [extracellular space] + L-Tryptophan [extracellular space] <=> H+ [cytosol] + L-Tryptophan [cytosol]. L-tryptophan reversible transport via proton symport, encoded by aroP.
- H+ [extracellular space] + L-Tyrosine [extracellular space] <=> H+ [cytosol] + L-Tyrosine [cytosol]. L-tyrosine reversible transport via proton symport, no gene assigned.
- H+ [extracellular space] + Uracil [extracellular space] => H+ [cytosol] + Uracil [cytosol]. uracil transport in via proton symport, encoded by Cgl0824 or Cgl2358.
- Urea [extracellular space] <=> Urea [cytosol]. Urea transport via facilitate diffusion, encoded by CGL_RS00500 and ureE and CGL_RS00490 and ureG.
- H+ [extracellular space] + Uridine [extracellular space] => H+ [cytosol] + Uridine [cytosol]. uridine transport in via proton symport, no gene assigned.
- H+ [extracellular space] + L-Valine [extracellular space] <=> H+ [cytosol] + L-Valine [cytosol]. L-valine reversible transport via proton symport, encoded by brnQ.
- H+ [extracellular space] + Xanthine [extracellular space] => H+ [cytosol] + Xanthine [cytosol]. xanthine transport in via proton symport, encoded by Cgl0824 or Cgl2358.
- Xanthine [extracellular space] <=> Xanthine [cytosol]. xanthine reversible transport, no gene assigned.
- H+ [extracellular space] + Xanthosine [extracellular space] <=> H+ [cytosol] + Xanthosine [cytosol]. Xanthosine transport via proton symport, no gene assigned.
- H+ [extracellular space] + L-Xylulose [extracellular space] => H+ [cytosol] + L-Xylulose [cytosol]. L-xylulose transport in via proton symport, encoded by Cgl0112.
- CO2 [cytosol] => CO2 [extracellular space]. CO2 transporter via diffusion, no gene assigned.
- Formate [extracellular space] + H+ [extracellular space] => Formate [cytosol] + H+ [cytosol]. formate transport via proton symport (uptake only), no gene assigned.
- L-Arabinose [extracellular space] + ATP [cytosol] + H2O [cytosol] => ADP [cytosol] + L-Arabinose [cytosol] + H+ [cytosol] + Phosphate [cytosol]. L-arabinose transport via ABC system (EC 3.6.3.17), encoded by CGL_RS01510 and CGL_RS02080.
- L-Arabinose [cytosol] + H+ [extracellular space] => L-Arabinose [extracellular space] + H+ [cytosol]. L-arabinose transport via proton antiport, encoded by Cgl1253.
- Citrate [cytosol] + H+ [extracellular space] => Citrate [extracellular space] + H+ [cytosol]. citrate transport out via proton antiport, no gene assigned.
- Citrate [extracellular space] + Succinate [cytosol] => Citrate [cytosol] + Succinate [extracellular space]. Citrate transport via succinate antiport, encoded by Cgl0067.
- 2 H+ [extracellular space] + Succinate [extracellular space] => 2 H+ [cytosol] + Succinate [cytosol]. succinate transport via proton symport (2 H), no gene assigned.
- H+ [extracellular space] + Succinate [cytosol] => H+ [cytosol] + Succinate [extracellular space]. succinate transport out via proton antiport, no gene assigned.
- 3 H+ [extracellular space] + Succinate [extracellular space] => 3 H+ [cytosol] + Succinate [cytosol]. Succintate transport via proton symport (3 H), no gene assigned.
- ATP [cytosol] + D-Carnitine [extracellular space] + H2O [cytosol] => ADP [cytosol] + D-Carnitine [cytosol] + H+ [cytosol] + Phosphate [cytosol]. D-carnitine transport via ABC system, no gene assigned.
- D-Carnitine [extracellular space] + H+ [extracellular space] <=> D-Carnitine [cytosol] + H+ [cytosol]. D-carnitine outward transport (H+ antiport), no gene assigned.
- D-Carnitine [cytosol] + L-Carnitine [extracellular space] => D-Carnitine [extracellular space] + L-Carnitine [cytosol]. L-carnitine/D-carnitine antiporter, no gene assigned.
- ATP [cytosol] + L-Cysteine [cytosol] + H2O [cytosol] => ADP [cytosol] + L-Cysteine [extracellular space] + H+ [cytosol] + Phosphate [cytosol]. L-cysteine export via ABC system (EC 3.6.3.21), no gene assigned.
- ATP [cytosol] + L-Cysteine [extracellular space] + H2O [cytosol] => ADP [cytosol] + L-Cysteine [cytosol] + H+ [cytosol] + Phosphate [cytosol]. L-cysteine uptake via ABC system (EC 3.6.3.21), no gene assigned.
- L-Cysteine [cytosol] => L-Cysteine [extracellular space]. L-cysteine export via facilitated transport, no gene assigned.
- ATP [cytosol] + Reduced glutathione [cytosol] + H2O [cytosol] => ADP [cytosol] + Reduced glutathione [extracellular space] + H+ [cytosol] + Phosphate [cytosol]. glutathione export via ABC system, encoded by CGL_RS09915 and CGL_RS11500 and CGL_RS11505 and CGL_RS11510.
- ATP [cytosol] + Reduced glutathione [extracellular space] + H2O [cytosol] => ADP [cytosol] + Reduced glutathione [cytosol] + H+ [cytosol] + Phosphate [cytosol]. Reduced glutathione via ABC system, no gene assigned.
- H+ [cytosol] + Indole [cytosol] => H+ [extracellular space] + Indole [extracellular space]. Indole transport via proton symport, irreversible, no gene assigned.
- H+ [extracellular space] + Indole [extracellular space] <=> H+ [cytosol] + Indole [cytosol]. Indole transport via proton symport, reversible, no gene assigned.
- ATP [cytosol] + H2O [cytosol] + L-Lysine [extracellular space] => ADP [cytosol] + H+ [cytosol] + L-Lysine [cytosol] + Phosphate [cytosol]. L-lysine transport via ABC system (EC 3.6.3.21), encoded by Cgl1262.
- H+ [extracellular space] + L-Lysine [extracellular space] <=> H+ [cytosol] + L-Lysine [cytosol]. L-lysine transport in via proton symport, encoded by CGL_RS04850.
- H+ [extracellular space] + L-Lysine [cytosol] => H+ [cytosol] + L-Lysine [extracellular space]. L-lysine transport out via proton antiport, no gene assigned.
- ATP [cytosol] + H2O [cytosol] + Spermidine [extracellular space] => ADP [cytosol] + H+ [cytosol] + Phosphate [cytosol] + Spermidine [cytosol]. spermidine transport via ABC system (EC 3.6.3.31), encoded by CGL_RS02165 and CGL_RS02170 and Cgl0428.
- H+ [extracellular space] + Spermidine [cytosol] => H+ [cytosol] + Spermidine [extracellular space]. spermidine transport out via proton antiport, no gene assigned.
- ATP [cytosol] + H2O [cytosol] + L-Threonine [extracellular space] => ADP [cytosol] + H+ [cytosol] + Phosphate [cytosol] + L-Threonine [cytosol]. L-threonine transport via ABC system, no gene assigned.
- H+ [extracellular space] + L-Threonine [cytosol] => H+ [cytosol] + L-Threonine [extracellular space]. L-threonine efflux transport via proton antiport, no gene assigned.